Relations between molecules in a Homo sapiens pathway from PathBank.
Pathway Commons derived these pairs by rule from the database's reactions. Any PMIDs belong to those reactions, and may not test the pair.

Each of water, carbon dioxide is consumed under control of CA1 [PMID 7574487, 11101628, 11172051, 11676494, 14600151].
water is used to produce hydron; hydrogencarbonate [PMID 7011879, 7574487, 7672338, 10677517, 10938543, 11101628 and 10 more].
carbon dioxide is used to produce hydron; hydrogencarbonate [PMID 120192, 234739, 1311094, 1554744, 2111324, 2169869 and 48 more].
CA1 controls production of hydron; hydrogencarbonate [PMID 7574487, 11101628, 11172051, 11676494, 14600151].
water reacts with carbon dioxide [PMID 7011879, 7574487, 7672338, 10677517, 10938543, 11101628 and 10 more].
CLCNKA controls transport of the chemical chloride [PMID 1315307, 1321750, 1379744, 1664410, 1849271, 2155780 and 47 more].
CLIC2 controls transport of the chemical chloride.
Found in complexes with one another: ATP4A, ATP4B [PMID 14681455, 17255364, 19064992].

Genes (5): ATP4A, ATP4B, CA1, CLCNKA, CLIC2
Small molecules (5): carbon dioxide; chloride; hydrogencarbonate; hydron; water

Pathway: Cimetidine Action Pathway